EC 2.4.1.118, cytokinin 7-beta-glucosyltransferase (SABIO-RK enzyme)
Other names: UDP-glucose:N6-alkylaminopurine 7-glucosyltransferase; uridine diphosphoglucose-zeatin 7-glucosyltransferase; cytokinin 7-glucosyltransferase; UDP-glucose:zeatin 7-glucosyltransferase
Class: Transferases > Glycosyltransferases > Hexosyltransferases

Reactions measured:
- N6-Alkylaminopurine + UDPglucose <-> UDP + N6-Alkylaminopurine-7-beta-D-glucoside
- UDPglucose + trans-Zeatin <-> UDP + trans-Zeatin-7-beta-D-glucoside
- UDPglucose + Dihydrozeatin <-> UDP + Dihydrozeatin-7-beta-D-glucoside
- UDPglucose + N6-Isopentenyladenine <-> UDP + N6-Isopentenyladenine-7-beta-D-glucoside
- UDPglucose + 6-Benzylaminopurine <-> UDP + N6-Benzyladenine-7-beta-D-glucoside
- UDPglucose + Kinetin <-> UDP + Kinetin-7-beta-D-glucoside